A human gene variant entry

[Variations]
* mutations; OmimVar: 153390

[Networks]
* TCR/BCR signaling (nt06537)

[Diseases]
* Combined immunodeficiency (H00093)

The variant described above: LCK mutation
KEGG variant 3932v1, Homo sapiens
Type: Loss of function
Gene: LCK  LCK proto-oncogene, Src family tyrosine kinase

[References]
* Latour S. Inherited immunodeficiencies associated with proximal and distal defects in T cell receptor signaling and co-signaling. Biomed J 45:321-333 (2022) PMID:35091087
